MNXR207250: reaction in the MetaNetX namespace

Reaction: hydrogencarbonate (MNXM1094693) [side 1] + (4Z,15Z)-bilirubin IXalpha (MNXM1371811) [side 2] + S-Glutathionyl-Ethacrynic-Acid (MNXM1372797) [side 1] = hydrogencarbonate (MNXM1094693) [side 2] + (4Z,15Z)-bilirubin IXalpha (MNXM1371811) [side 1] + S-Glutathionyl-Ethacrynic-Acid (MNXM1372797) [side 2]
Mass and charge balanced. Transport between compartments.

The same reaction in each source database:
- VMH r2205: Bicarbonate [cytosol] + bilirubin(2-) [extracellular] + S-Glutathionyl-Ethacrynic-Acid [cytosol] => Bicarbonate [extracellular] + bilirubin(2-) [cytosol] + S-Glutathionyl-Ethacrynic-Acid [extracellular]
